Kaurenal (cpd08671) in ModelSEED biochemistry

formula C20H30O, charge 0, mass 286.0; SMILES C=C1C[C@@]23CC[C@H]4[C@@](C)(CCC[C@@]4(C)C=O)[C@@H]2CC[C@@H]1C3; InChIKey JCAVDWHQNFTFBW-XRNRSJMDSA-N

Synonyms: (-)-Kaur-16-en-18-al; 4alpha-Kaur-16-en-18-al; ent-kaur-16-en-19-al; ent-kaurenal; Kaur-16-en-18-al; ent-Kaur-16-en-19-al; ent-Kaurenal

KEGG C11873; MetaCyc ENT-KAUR-16-EN-19-AL

Formed in:
- NADPH + O2 + H+ + Kaurenol => 2 H2O + NADP + Kaurenal (rxn04166, EC 1.14.13.78)
- NADPH + O2 + Kaurenol <=> NADP + Kaurenal (rxn30850)
- O2 + Kaurenol + Reduced flavin <=> 2 H2O + H+ + Kaurenal + Flavin (rxn45578)
Consumed in:
- NADPH + O2 + Kaurenal => H2O + NADP + Kaurenic acid (rxn04167, EC 1.14.13.78)
- O2 + Kaurenal + Reduced flavin <=> H2O + 2 H+ + Kaurenic acid + Flavin (rxn41106)